hsa-miR-4686
Homo sapiens, miRTarBase

Content: experimentally tested microRNA to target interactions; genes are those of the organism named

Weak evidence from HITS-CLIP, PMID 19536157 (6):
- GJB1 (gap junction protein beta 1)
- GRIK3 (glutamate ionotropic receptor kainate type subunit 3)
- KLHL26 (kelch like family member 26)
- PRKX (protein kinase cAMP-dependent X-linked catalytic subunit)
- TRMT5 (tRNA methyltransferase 5)
- YPEL1 (yippee like 1)

Weak evidence from HITS-CLIP, PMID 22927820 (1):
- MKLN1 (muskelin 1)

Weak evidence from HITS-CLIP, PMID 23313552 (2):
TMEM70, EFCAB14

Weak evidence from HITS-CLIP, PMID 23824327 (14):
AGO3 BHLHE40 DAAM1 EIF2B2 FER FOXL1 HDAC4 IRF8 LY6G6E PAICS PARL SEC14L4 VLDLR ZFP14

Weak evidence from HITS-CLIP, PMID 28735896 (1):
DR1

Weak evidence from PAR-CLIP, HITS-CLIP, PMID 21572407 (1):
KLHL21

Weak evidence from PAR-CLIP, PMID 20371350 (7):
- EIF4EBP1 (eukaryotic translation initiation factor 4E binding protein 1)
- MSL2 (MSL complex subunit 2)
- GHITM (growth hormone inducible transmembrane protein)
- GPBP1L1 (GC-rich promoter binding protein 1 like 1)
- CEP97 (centrosomal protein 97)
- LSM14A (LSM14A mRNA processing body assembly factor)
- STRBP (spermatid perinuclear RNA binding protein)

Weak evidence from PAR-CLIP, PMID 21572407 (4):
- TMEM245 (transmembrane protein 245)
- SEC63 (SEC63 protein translocation regulator)
- ENPP5 (ectonucleotide pyrophosphatase/phosphodiesterase family member 5)
- TENT5C (terminal nucleotidyltransferase 5C)

Weak evidence from PAR-CLIP, PMID 22012620 (3):
- DYRK2 (dual specificity tyrosine phosphorylation regulated kinase 2)
- MYCN (MYCN proto-oncogene, bHLH transcription factor)
- VANGL1 (VANGL planar cell polarity protein 1)

Weak evidence from PAR-CLIP, PMID 22100165 (1):
NRAS

Weak evidence from PAR-CLIP, PMID 22291592 (2):
PRKD3, ZNF416

Weak evidence from PAR-CLIP, PMID 23446348 (2):
UNG, RAP2C

Weak evidence from PAR-CLIP, PMID 23592263 (3):
PRR14L, SPRED1, ZDHHC6

Weak evidence from PAR-CLIP, PMID 26701625 (5):
- DENND6A (DENN domain containing 6A)
- EHD2 (EH domain containing 2)
- POTEG (POTE ankyrin domain family member G)
- POTEM (POTE ankyrin domain family member M)
- SSR1 (signal sequence receptor subunit 1)

Weak evidence from PAR-CLIP, PMID 27292025 (2):
PPEF1, ZMPSTE24
